MNXR131391: reaction in the MetaNetX namespace

Reaction: GMP + L-Tryptophan methylamide = [2-(3-Indolyl)-1(S)-(methylcarbamoyl)ethyl]phosphoramidic acid 5'-guanosyl ester + H2O
Not balanced or not checked.
Compounds:
- GMP (MNXM1101285; chebi:58115), C10H12N5O8P, charge -2, SMILES NC1=NC2=C(N=CN2[C@@H]2O[C@H](COP(=O)([O-])[O-])[C@@H](O)[C@H]2O)C(=O)N1
- L-Tryptophan methylamide (MNXM164874; sabiorkM:27809)
- [2-(3-Indolyl)-1(S)-(methylcarbamoyl)ethyl]phosphoramidic acid 5'-guanosyl ester (MNXM166726; sabiorkM:27816)
- H2O (WATER; mnx:WATER), H2O, charge 0, SMILES [H]O[H]
EC numbers: 3

The same reaction in each source database:
- SABIO-RK 12586: H2O + [2-(3-Indolyl)-1(S)-(methylcarbamoyl)ethyl]phosphoramidic acid 5'-guanosyl ester = GMP + L-Tryptophan methylamide
